A human disease entry

## Genes
- SIX3 (SIX homeobox 3)
- SHH (sonic hedgehog signaling molecule)
- EMX2 (empty spiracles homeobox 2)

## Pathways
- Axon guidance (hsa04360)
- Hedgehog signaling pathway (hsa04340)

Name of this disease: Schizencephaly
KEGG disease H01160
Category: Congenital malformation

Schizencephaly is a clinically and etiologically heterogeneous cerebral malformation presenting as unilateral or bilateral hemispheric cleft with direct connection between the inner and outer liquor spaces. Gray matter-lined clefts in the cerebral cortex and a range of neurological presentations are characteristic. Mutations in SIX3, SHH, and EMX2 have been reported.

## Parent group
- Neuronal migration disorder

## Classification
- Human diseases in ICD-11 classification > 20 Developmental anomalies > Structural developmental anomalies primarily affecting one body system > Structural developmental anomalies of the nervous system > LA05  Cerebral structural developmental anomalies

## Comment
- Schizencephaly may be considered as part of the wide phenotypic spectrum of the distinct developmental anomaly holoprosencephaly [DS:H00267].

## Cross-references
- ICD-11: LA05.61
- MeSH: D065707
- OMIM: 269160

## References
- Hehr U et al. Heterozygous mutations in SIX3 and SHH are associated with schizencephaly and further expand the clinical spectrum of holoprosencephaly. Hum Genet 127:555-61 (2010) PMID:20157829 [description, gene, comment]
- Oh KY et al. Fetal schizencephaly: pre- and postnatal imaging with a review of the clinical manifestations. Radiographics 25:647-57 (2005) doi:10.1148/rg.253045103
- Brunelli S et al. Germline mutations in the homeobox gene EMX2 in patients with severe schizencephaly. Nat Genet 12:94-6 (1996) PMID:8528262
